EC 1.14.15.4: steroid 11beta-monooxygenase

Reaction catalysed:
- a steroid + 2 reduced [adrenodoxin] + O2 + 2 H(+) = an 11beta-hydroxysteroid + 2 oxidized [adrenodoxin] + H2O
Other names: cytochrome p450 XIB1; steroid 11beta/18-hydroxylase; steroid 11beta-hydroxylase
Comments:
- Also hydroxylates steroids at the 18-position, and converts 18-hydroxycorticosterone into aldosterone.
- Formerly EC 1.14.1.6 and EC 1.99.1.7.
Class: Oxidoreductases (EC 1.-.-.-) > Acting on paired donors, with incorporation or reduction of molecular oxygen. The oxygen incorporated need not be derived from O2 (EC 1.14.-.-) > With reduced iron-sulfur protein as one donor, and incorporation of one atom of oxygen (EC 1.14.15.-)
Rhea reactions: a steroid + 2 reduced [adrenodoxin] + O2 + 2 H(+) = an 11beta-hydroxysteroid + 2 oxidized [adrenodoxin] + H2O (RHEA:15629)
Cofactors recorded on its proteins: heme (14)
Pathways recorded on its proteins:
- Steroid biosynthesis; glucocorticoid biosynthesis (8)
- Steroid hormone biosynthesis (8)
- Steroid biosynthesis (4)

Swiss-Prot proteins (14 in 10 organisms):
- Aquarana catesbeiana (American bullfrog) (Rana catesbeiana): CYP11B (Q92104)
- Bos taurus (Bovine): CYP11B1 (P15150)
- Cavia porcellus (Guinea pig): CYP11B1 (Q64408)
- Homo sapiens (Human): CYP11B1 (P15538), CYP11B2 (P19099)
- Mesocricetus auratus (Golden hamster): CYP11B1 (P97720), CYP11B2 (Q64658)
- Mus musculus (Mouse): Cyp11b2 (P15539)
- Ovis aries (Sheep): CYP11B1 (P51663)
- Papio hamadryas ursinus (Chacma baboon): CYP11B1 (Q29527)
- Rattus norvegicus (Rat): Cyp11b1 (P15393), Cyp11b2 (P30099), Cyp11b3 (P30100)
- Sus scrofa (Pig): CYP11B1 (Q29552)
